Reaction: an apo [peptidyl-carrier protein] (MNXM1089869) + CoA (MNXM727276) = a holo [peptidyl-carrier protein] (MNXM1089877) + adenosine 3',5'-bisphosphate (MNXM1103458) + H(+) (MNXM1)
Mass and charge balanced.
Compounds:
- an apo [peptidyl-carrier protein] (MNXM1089869; metacycM:apo-Peptidyl-carrier-proteins), C3H5NO2*2, charge 0, SMILES [*]N[C@@H](CO)C([*])=O
- CoA (MNXM727276; chebi:57287), C21H32N7O16P3S, charge -4, SMILES CC(C)(COP(=O)([O-])OP(=O)([O-])OC[C@H]1O[C@@H](N2C=NC3=C2N=CN=C3N)[C@H](O)[C@@H]1OP(=O)([O-])[O-])[C@@H](O)C(=O)NCCC(=O)NCCS
- a holo [peptidyl-carrier protein] (MNXM1089877; metacycM:holo-Peptidyl-carrier-proteins), C14H25N3O8PS*2, charge -1, SMILES [*]N[C@@H](COP(=O)([O-])OCC(C)(C)[C@@H](O)C(=O)NCCC(=O)NCCS)C([*])=O
- adenosine 3',5'-bisphosphate (MNXM1103458; chebi:58343), C10H11N5O10P2, charge -4, SMILES NC1=NC=NC2=C1N=CN2[C@@H]1O[C@H](COP(=O)([O-])[O-])[C@@H](OP(=O)([O-])[O-])[C@H]1O
- H(+) (MNXM1; mnx:PROTON), H, charge 1, SMILES [H+]

The same reaction in each source database:
- MetaCyc: an apo [peptidyl-carrier protein] + coenzyme A => adenosine 3',5'-bisphosphate + a holo [peptidyl-carrier protein] + H+

Names: holo-[acyl-carrier-protein] synthase
EC numbers: 2.7.8.7 (holo-[acyl-carrier-protein] synthase)
Source identifiers: MetaCyc RXN-19477
MetaNetX MNXR164349
